MNXR167643: reaction in the MetaNetX namespace

Reaction: (2E,17Z,20Z,23Z,26Z,29Z)-dotriacontahexaenoyl-CoA + H2O = (3R)-hydroxy-(17Z,20Z,23Z,26Z,29Z)-dotriacontapentaenoyl-CoA
Mass and charge balanced.
Compounds:
- (2E,17Z,20Z,23Z,26Z,29Z)-dotriacontahexaenoyl-CoA (MNXM145978; chebi:76474), C53H82N7O17P3S, charge -4, SMILES CC/C=C\C/C=C\C/C=C\C/C=C\C/C=C\CCCCCCCCCCCCC/C=C/C(=O)SCCNC(=O)CCNC(=O)[C@H](O)C(C)(C)COP(=O)([O-])OP(=O)([O-])OC[C@H]1O[C@@H](N2C=NC3=C2N=CN=C3N)[C@H](O)[C@@H]1OP(=O)([O-])[O-]
- H2O (WATER; mnx:WATER), H2O, charge 0, SMILES [H]O[H]
- (3R)-hydroxy-(17Z,20Z,23Z,26Z,29Z)-dotriacontapentaenoyl-CoA (MNXM146002; chebi:76473), C53H84N7O18P3S, charge -4, SMILES CC/C=C\C/C=C\C/C=C\C/C=C\C/C=C\CCCCCCCCCCCCC[C@@H](O)CC(=O)SCCNC(=O)CCNC(=O)[C@H](O)C(C)(C)COP(=O)([O-])OP(=O)([O-])OC[C@H]1O[C@@H](N2C=NC3=C2N=CN=C3N)[C@H](O)[C@@H]1OP(=O)([O-])[O-]

The same reaction in each source database:
- Rhea 39523: (3R)-hydroxy-(17Z,20Z,23Z,26Z,29Z)-dotriacontapentaenoyl-CoA = (2E,17Z,20Z,23Z,26Z,29Z)-dotriacontahexaenoyl-CoA + H2O
